MNXR174092: poly-N-acetyllactosamine extension enzyme

Reaction: UDP + a neolactoside IV(3)-beta-GlcNAc-nLc4Cer(d18:1(4E)) = UDP-N-acetyl-alpha-D-glucosamine + Lactotetraosylceramides
Not balanced or not checked.
EC numbers: 2.4.1.163 (Transferred entry: 2.4.1.149)

The same reaction in each source database:
- ModelSEED rxn17537 (poly-N-acetyllactosamine extension enzyme; 2.4.1.163-RXN.c; UDP-N-acetyl-D-glucosamine:beta-D-galactosyl-(1->4)-N-acetyl-beta-D-glucosaminyl-(1->3)-beta-D-galactosyl-(1->4)-beta-D-glucosyl-(1<->1)-ceramide 3-beta-N-acetylglucosaminyltransferase; UDP-N-acetyl-D-glucosamine:beta-D-galactosyl-1,4-N-acetyl-beta-D-glucosaminyl-1,3-beta-D-galactosyl-1,4-beta-D-glucosylceramide beta-1,3-acetylglucosaminyltransferase; beta-galactosyl-N-acetylglucosaminylgalactosylglucosyl-ceramide beta-1,3-acetylglucosaminyltransferase; uridine diphosphoacetylglucosamine-acetyllactosaminide beta1->3-acetylglucosaminyltransferase): UDP-N-acetylglucosamine + Lactotetraosylceramides = UDP + N-ACETYL-D-GLUCOSAMINYL-13-BETA-D-GALAC
